Gene–gene interaction network of oxidative stress–related genes (GeneMANIA)
Antioxidant and oxidative enzymes, genetic variants, and cofactors as prognostic biomarkers of COVID-19 severity and mortality: a systematic review. Shukur Wasman Smail, et al. Front Mol Biosci. 2025;12(NA). PMC12590006, F9

Gene–gene interaction network of oxidative stress–related genes (GeneMANIA). The network shows interactions among antioxidant enzymes (GPX3, GSR, GSTM1, SOD1, CAT, PRDX1, NQO1, TXN, TXNRD1, PON1, HMOX1), transcriptional regulators (NFE2L2/NRF2, KEAP1, BACH1), and pro-oxidant enzymes (NOX4, MPO, XDH, NOS3). Node colors: black = query genes, gray = predicted related genes. Edge colors: pink = co-expression, blue = physical interactions, green = genetic interactions, purple = pathway links, yellow = co-localization, orange = predicted interactions, teal = shared protein domains. The map highlights the balance between oxidant-producing and antioxidant systems in redox regulation. Abbreviations: CAT: Catalase; GPX1/2/3: Glutathione Peroxidase 1/2/3; GSTM1: Glutathione S-Transferase Mu 1; GSTO2: Glutathione S-Transferase Omega 2; GSR: Glutathione-Disulfide Reductase; GCLM/GCLC: Glutamate-Cysteine Ligase Modifier and Catalytic Subunits; HMOX1: Heme Oxygenase 1; KEAP1: Kelch-Like ECH-Associated Protein 1; MPO: Myeloperoxidase; NFE2L2: Nuclear Factor Erythroid 2-Like 2 (Nrf2); NOX4: NADPH Oxidase 4; NOS3: Nitric Oxide Synthase 3; NOSIP: Nitric Oxide Synthase Interacting Protein; ODC1: Ornithine Decarboxylase 1; PON1: Paraoxonase 1; PRDX1/2: Peroxiredoxin 1/2; SRXN1: Sulfiredoxin 1; SOD1/2/3: Superoxide Dismutase 1/2/3; TXN: Thioredoxin; TXNIP: Thioredoxin-Interacting Protein; TXNRD1: Thioredoxin Reductase 1; ABCC1: ATP-Binding Cassette Subfamily C Member 1; AKR1C1: Aldo-Keto Reductase Family 1 Member C1; GABPA: GA-Binding Protein Subunit Alpha; GSX1: GS Homeobox 1; LYPLA1: Lysophospholipase 1; MAFK: Small Maf Protein K; BACH1: BTB Domain and CNC Homolog 1; XDH: Xanthine Dehydrogenase; ZDHHC24: Zinc Finger DHHC-Type Palmitoyltransferase 24

Automatic matches of the figure's words to Homo sapiens gene names (unchecked): GABPA, GSTM1, NOX4, PROX1, KEAP1, NQO2, NOSIP, ODC1, PRDX2, TXNRD1, TXNIP, GCLC, GCLM, TXN, GPX3, SOD1, OSGIN1, GPX2, NOS3, AKR1C1, MPO, HMX1, CAT, GSR, PON1, MAFK, SOD3, HMOX1, XDH, GSX1, BACH1, GSTO2, ZDHHC21
